p-cresol sulfate(1-) (Homo sapiens): relations recorded in HumanCyc
Pathway Commons derived these pairs by rule from the database's reactions. Any PMIDs belong to those reactions, and may not test the pair.

p-cresol sulfate(1-) is produced from 3'-phosphonato-5'-adenylyl sulfate(4-); p-cresol.